One subsystem of OptFlux repository model iCA1273, a genome-scale metabolic model of an organism that the file does not name: 37 reactions and 28 genes.

1. HPA permease
   3 Hydroxyphenylacetic acid [periplasm] => 3 Hydroxyphenylacetic acid [cytosol]
   Genes: ECW_m4707

2. HPA monooxygenase, EC 1.14.13.3, 1.14.14.9
   3 Hydroxyphenylacetic acid + O2 + Nicotinamide adenine dinucleotide reduced + H+ => 3 4 Dihydroxyphenylacetic acid + NAD+ + H2O  (cytosol)
   Genes: ECW_m4704 and ECW_m4705

3. HPC 2 3 dioxygenase
   3 4 Dihydroxyphenylacetic acid + O2 => 5 Carboxymethyl 2 hydroxymuconic semialdehyde  (cytosol)
   Genes: ECW_m4711

4. CHMS dehydrogenase
   5 Carboxymethyl 2 hydroxymuconic semialdehyde + NAD+ + H2O => 5 Carboxymethyl 2 hydroxymuconiC ACID + Nicotinamide adenine dinucleotide reduced + H+  (cytosol)
   Genes: ECW_m4712

5. CHM isomerase
   5 Carboxymethyl 2 hydroxymuconiC ACID <=> 5 oxo pent 3 ene 1 2 5 tricarboxylic acid  (cytosol)
   Genes: ECW_m4710

6. OPET decarboxylase
   5 oxo pent 3 ene 1 2 5 tricarboxylic acid => 2 hydroxy hepta 2 4 diene 1 7 dioic acid + CO2  (cytosol)
   Genes: ECW_m4713

7. OPET isomerase
   2 hydroxy hepta 2 4 diene 1 7 dioic acid <=> 2 oxo hept 3 ene 1 7 dioic acid  (cytosol)
   Genes: ECW_m4713

8. hydratase, EC 4.2.1.-
   2 oxo hept 3 ene 1 7 dioic acid + H2O => 2 4 dihydroxy hept 2 ene 1 7 dioic acid  (cytosol)
   Genes: ECW_m4709

9. HHED aldolase
   2 4 dihydroxy hept 2 ene 1 7 dioic acid => Succinic semialdehyde + Pyruvate  (cytosol)
   Genes: ECW_m4708

10. hydratase
   2 hydroxy hepta 2 4 diene 1 7 dioic acid + H2O => 2 4 dihydroxy hept 2 ene 1 7 dioic acid  (cytosol)
   Genes: ECW_m4709

11. HPA permease
   4 Hydroxyphenylacetic acid [periplasm] => 4 Hydroxyphenylacetic acid [cytosol]
   Genes: ECW_m4707

12. HPA monooxygenase
   4 Hydroxyphenylacetic acid + O2 + Nicotinamide adenine dinucleotide reduced + H+ => 3 4 Dihydroxyphenylacetic acid + NAD+ + H2O  (cytosol)
   Genes: ECW_m4704 and ECW_m4705

13. Phenylacetic acid transport via outer membrane porin
   Phenylacetic acid [extra_organism] <=> Phenylacetic acid [periplasm]
   Genes: ECW_m0355 or ECW_m1039 or ECW_m1509 or ECW_m2416

14. Phenylacetic acid transport
   Phenylacetic acid [periplasm] => Phenylacetic acid [cytosol]

15. phenylacetate CoA ligase, EC 6.2.1.30
   ATP + CoA + Phenylacetic acid => AMP + Phenylacetyl CoA + Diphosphate  (cytosol)
   Genes: ECW_m1532

16. Phenylacetyl CoA oxygenase/reductase
   H2 + O2 + Phenylacetyl CoA => 1 2 Dihydroxy 1 2 dihydrophenylacetyl CoA  (cytosol)
   Genes: (ECW_m1522 and ECW_m1523 and ECW_m1524 and ECW_m1525 and ECW_m1526) or (ECW_m1522 and ECW_m1523 and ECW_m1524 and ECW_m1525)

17. 1 2 Dihydroxy 1 2 dihydrophenylacetyl CoA Hydratase/Isomerase/Ketothiolase complex
   1 2 Dihydroxy 1 2 dihydrophenylacetyl CoA + CoA + 2 H2O => 3S 3 Hydroxyadipyl CoA + Acetyl CoA + H+ + H2  (cytosol)
   Genes: ECW_m1521 and ECW_m1528 and ECW_m1531

18. 3 hydroxyadipyl CoA dehydrogenase
   3S 3 Hydroxyadipyl CoA => H2 + 3 Oxoadipyl CoA  (cytosol)
   Genes: ECW_m1527 and ECW_m1529

19. Phenylacetyl CoA oxygenase/reductase
   H2 + O2 + Phenylacetyl CoA => 2 3 Dihydroxy 2 3 dihydrophenylacetyl CoA  (cytosol)
   Genes: (ECW_m1522 and ECW_m1523 and ECW_m1524 and ECW_m1525 and ECW_m1526) or (ECW_m1522 and ECW_m1523 and ECW_m1524 and ECW_m1525)

20. dihydrophenylacetyl CoA Hydratase
   2 3 Dihydroxy 2 3 dihydrophenylacetyl CoA => 3 Hydroxyphenylacetyl CoA + H2O  (cytosol)

21. Phenylacetyl CoA thioesterase, EC 3.1.2, 3.1.2.20, 3.1.2.23
   3 Hydroxyphenylacetyl CoA + H2O => 3 Hydroxyphenylacetic acid + CoA  (cytosol)
   Genes: ECW_m1530

22. 3 oxoadipyl CoA thiolase, EC 2.3.1.16, 2.3.1.174
   CoA + 3 Oxoadipyl CoA => Acetyl CoA + Succinyl CoA  (cytosol)
   Genes: ECW_m1531

23. dihydrophenylacetyl CoA Hydratase
   1 2 Dihydroxy 1 2 dihydrophenylacetyl CoA => 2 Hydroxyphenylacetyl CoA + H2O  (cytosol)

24. Phenylacetyl CoA thioesterase
   2 Hydroxyphenylacetyl CoA + H2O => 2 hydroxyphenylacetate + CoA  (cytosol)
   Genes: ECW_m1530

25. Phenylacetyl CoA thioesterase, EC 3.1.2, 3.1.2.-, 3.1.2.20
   Phenylacetyl CoA + H2O => Phenylacetic acid + CoA  (cytosol)
   Genes: ECW_m1530

26. Phenylacetyl CoA thioesterase
   3 4 Dihydroxyphenylacetyl CoA + H2O => 3 4 Dihydroxyphenylacetaldehyde + CoA  (cytosol)
   Genes: ECW_m1530

27. aldehyde dehydrogenase 3 4 dihydroxyphenylacetaldehyde NAD, EC 1.2.1.29, 1.2.1.3, 1.2.1.5
   H2O + NAD+ + 3 4 Dihydroxyphenylacetaldehyde => 2 H+ + Nicotinamide adenine dinucleotide reduced + 3 4 Dihydroxyphenylacetic acid  (cytosol)
   Genes: ECW_m1519

28. Phenylacetyl CoA thioesterase, EC 3.1.2, 3.1.2.20
   4 Hydroxyphenylacetyl CoA + H2O => 4 Hydroxyphenylacetic acid + CoA  (cytosol)
   Genes: ECW_m1530

29. Phenylacetyl CoA thioesterase
   3 5 Dihydroxyphenylacetyl CoA + H2O => 3 5 Dihydroxyphenylacetic acid + CoA  (cytosol)
   Genes: ECW_m1530

30. 3 Nitrotyramine transport via diffusion extracellular to periplasm
   3 Nitrotyramine [extra_organism] <=> 3 Nitrotyramine [periplasm]

31. 3 Nitrotyramine oxygen oxidoreductase deaminating flavin containing periplasm
   H2O + O2 + 3 Nitrotyramine => Hydrogen peroxide + Ammonium + 4 Hydroxy 3 Nitro Phenylacetaldehyde  (periplasm)
   Genes: ECW_m1520

32. 4 hydroxy 3 nitrophenylacetaldehyde reversible transport via proton symport periplasm
   4 Hydroxy 3 Nitro Phenylacetaldehyde [periplasm] => 4 Hydroxy 3 Nitro Phenylacetaldehyde [cytosol]

33. aldehyde dehydrogenase 4 hydroxy 3 nitrophenylacetaldehyde NAD
   H2O + NAD+ + 4 Hydroxy 3 Nitro Phenylacetaldehyde => 2 H+ + Nicotinamide adenine dinucleotide reduced + 4 Hydroxy 3 Nitro Phenylacetic acid  (cytosol)
   Genes: ECW_m1519

34. 4 hydroxy 3 nitrophenylacetate amidase
   4 Hydroxy 3 Nitro Phenylacetic acid + H2O => 4 Hydroxyphenylacetic acid + Ammonium  (cytosol)
   Genes: ECW_m4700

35. 4 hydroxyphenylacetaldehyde transport
   4 Hydroxyphenylacetaldehyde [periplasm] => 4 Hydroxyphenylacetaldehyde [cytosol]

36. aldehyde dehydrogenase 4 hydroxyphenylacetaldehyde NAD, EC 1.2.1.53
   H2O + NAD+ + 4 Hydroxyphenylacetaldehyde => 2 H+ + Nicotinamide adenine dinucleotide reduced + 4 Hydroxyphenylacetic acid  (cytosol)
   Genes: ECW_m1519

37. 3 4 dihydroxyphenylacetaldehyde transport
   3 4 Dihydroxyphenylacetaldehyde [periplasm] => 3 4 Dihydroxyphenylacetaldehyde [cytosol]

Genes: ECW_m4707, ECW_m4704, ECW_m4705, ECW_m4711, ECW_m4712, ECW_m4710, ECW_m4713, ECW_m4709, ECW_m4708, ECW_m0355, ECW_m1039, ECW_m1509, ECW_m2416, ECW_m1532, ECW_m1522, ECW_m1523, ECW_m1524, ECW_m1525, ECW_m1526, ECW_m1521, ECW_m1528, ECW_m1531, ECW_m1527, ECW_m1529, ECW_m1530, ECW_m1520, ECW_m1519, ECW_m4700

Subsystem: Aromatic Acid Breakdown